Caption: Schematic illustration of astrocytic PTP1B-driven cognitive impairment following chronic T. gondii infection. Chronic T. gondii infection upregulates PTP1B in astrocytes, activating the NF-κB pathway and driving a pro-inflammatory A1-like neurotoxic reactive astrocytes. These reactive astrocytes exhibit increased C3 secretion, elevated pro-inflammatory cytokine release, and downregulation of the glutamate transporter EAAT2, leading to glutamate accumulation and excitotoxicity. These disorders in neuron-astrocyte crosstalk further induce neuronal senescence, reduce neuronal complexity and impair synaptic ultrastructure, ultimately resulting in cognitive decline. This graphical abstract was created with BioRender (Gu, J. 2026, https://BioRender.com/pgcbx0j)
Paper: PTP1B in astrocytes drives pathogen-induced neurodegeneration. Zhicheng He, et al. J Neuroinflammation. 2026;23(NA). PMC13281436, F10
Pathway figure: Astrocytic PTP1B-driven cognitive impairment following chronic T
